# 2,5-dihydroxypyridine:oxygen 5,6-oxidoreductase
KEGG reaction R03204

Equation:
2,5-Dihydroxypyridine + Oxygen + H2O <=> Maleamate + Formate

Compounds:
H2O (C00001, H2O)
Oxygen (C00007, O2)
Formate (C00058, CH2O2)
2,5-Dihydroxypyridine (C01059, C5H5NO2)
Maleamate (C01596, C4H5NO3)

Comment:
Reaction class
RC00876  C00058_C01059
RC02711  C01059_C01596
